Text mining of the figure suggests these Homo sapiens genes: NRAS, MAPK1, EGF, KRAS, EGFR, MAP2K1, HRAS, MAP2K2, MAPK3, RAF1

Caption: The EGFR/MAPK/ERK1/2 signaling pathway. We have previously shown that sulindac metabolites inhibit both MEK1/2 and ERK1/2 activation. The goal of this study was to determine if this inhibition is due to downregulation of the EGFR.
Paper: Sulindac metabolites inhibit epidermal growth factor receptor activation and expression. Heather A Pangburn, et al. J Carcinog. 2005;4:16-16. PMC1208922, Figure 1
Pathway figure: EGFR/MAPK/ERK1/2 signaling pathway
